# PyrR regulon

Organism: Herpetosiphon aurantiacus ATCC 23779
Source: RegPrecise 3
Regulator type: RNA regulatory element
Size: 4 genes in 1 operons
Method: comparative genomics reconstruction; positions are relative to the first gene's start codon

Regulated operons:
- Haur_3989-pyrR-clpC-pyrB. Element: AGTCCTTTAAATGCG... at -124 (score 42.1). Genes: Haur_3989: Glycosyl transferase; pyrR (Haur_3990): Uracil phosphoribosyltransferase (EC 2.4.2.9) / Pyrimidine operon regulatory protein PyrR; clpC (Haur_3991): ATP-dependent Clp protease, ATP-binding subunit ClpC; pyrB (Haur_3992): Aspartate carbamoyltransferase (EC 2.1.3.2).

Biological process: Pyrimidine metabolism
Effector: PyrR
Regulator family: RF00515
Regulog: PyrR - Chloroflexia
